HEXA-AS1 (Homo sapiens): relations recorded in Comparative Toxicogenomics Database

HEXA-AS1 is affected by S-(1,2-dichlorovinyl)-L-cysteine [PMID 35811015]; acrylamide [PMID 32763439]; lipopolysaccharide [PMID 35811015].